cyclopentaphenanthrene
Rattus norvegicus, Comparative Toxicogenomics Database, MeSH C013460

Interactions in context:
- cyclopentaphenanthrene analog promotes the reaction [gamma-Aminobutyric Acid results in increased activity of [GABRA1 protein binds to GABRB2 protein binds to GABRG2 protein]] (PMID 18275132)
- GABRA1 protein mutant form results in decreased susceptibility to cyclopentaphenanthrene analog (PMID 18275132)
